Regulation of the extrinsic pathway by Hsps
Death versus survival: functional interaction between the apoptotic and stress-inducible  heat shock protein pathways. Helen M. Beere. J Clin Invest. 2005 Oct 1;115(10):2633-2639. PMC1236700, F2

Regulation of the extrinsic pathway by Hsps. Hsps regulate at multiple points within the signaling pathways activated by ligation of a cell surface death receptor by the appropriate ligand. These include the maintenance of prosurvival signals generated via TNF-mediated activation of NF-κB and suppression of proapoptotic signaling events, e.g., JNK activity and Bid cleavage. Integration of the extrinsic and intrinsic pathways is mediated via the caspase-8–mediated cleavage and activation of Bid as well as activation of JNK, which can impact on numerous molecules that regulate mitochondrial integrity (shown in the shaded area).

Possible Homo sapiens genes, matched automatically to the figure's text: TNF, FADD, DAXX, TRADD, TRAF2, CDC37, BAD, BMF, BCL2, BID, BAX, TRAF1
